Curated chemical-gene interactions, Comparative Toxicogenomics Database
Organism: Rattus norvegicus

The compound results in increased expression of mRNA:
- Slc22a7 (PMID 21530637)

Interactions in context:
- the compound inhibits the reaction [SLC22A8 protein results in increased import of estrone sulfate] (PMID 19915082)
- SLC22A8 protein results in increased import of the compound (PMID 19915082)
- the compound inhibits the reaction [SLCO1A1 protein results in increased import of estradiol-17 beta-glucuronide] (PMID 19915082)
- SLCO1A1 protein results in increased import of the compound (PMID 19915082)

Compound: hexadecafluoro-nonanoic acid (MeSH C018959)
